Equilin
Rutilus rutilus, Comparative Toxicogenomics Database, MeSH D004857

Equilin results in increased activity of protein:
- ESR1 (PMID 24689804)
